Rewiring mitochondrial metabolism to counteract exhaustion of CAR-T cells
Rewiring mitochondrial metabolism to counteract exhaustion of CAR-T cells. Yue Huang, et al. J Hematol Oncol. 2022;15:38. PMC8960222, F2

Cell signaling associated with mitochondrial metabolism and strategies to counteract CAR-T cell exhaustion. A variety of signaling pathways, such as the mTOR, AMPK, and MAPK signaling pathways, and inhibiting pathways, such as the PD-1 signaling pathway, are involved in T cell activation and mitochondrial metabolism. When activated, metabolic switching mediated by the PI3K–PKB (AKT)–mTOR pathway supports the differentiation of effector T cells (TE) cells. The AMPK pathway drives long-chain fatty acid oxidation (FAO) and mitochondrial biogenesis through phosphorylation of ACC2 and PGC-1α activity. PGC-1α activates NRF1/2, which activate Tfam. Tfam drives the transcription and replication of mitochondrial DNA (mtDNA). In addition, 4-1BB signaling upregulates PGC-1α expression through stimulation of the p38-MAPK pathway, resulting in mitochondrial fusion and biogenesis. Increased PD-1 inhibitory receptor expression induces Blimp-1 expression, a critical exhaustion-related transcription factor, to exacerbate NFAT activity. NFAT activates the transcription factor TOX, which is associated with cell exhaustion and suppresses the expression of transcription factor Tcf7, which is related to oxidative phosphorylation (OXPHOS)

Candidate Homo sapiens genes, from OCR of the figure and alias matching: MYC, TFAM, NRF1, TOX
Candidate Mus musculus genes, from OCR of the figure and alias matching: Myc, Tfam, Nrf1, nr, Tox
